metolachlor
Oryzias latipes, Comparative Toxicogenomics Database, MeSH C051786

Metolachlor results in increased expression of mRNA:
- DIO2, THRA, THRB, TRH (PMID 21081129)

Interactions in context:
- [metolachlor co-treated with Estradiol] results in increased expression of DIO2 mRNA (PMID 21081129)
- [metolachlor co-treated with Estradiol] results in increased expression of THRA mRNA (PMID 21081129)
- [metolachlor co-treated with Estradiol] results in increased expression of THRB mRNA (PMID 21081129)
